ufd1l (ZFIN:ZDB-GENE-040718-150)
GO-CAM causal activity model. Organism: Danio rerio.

Annotated activities:
- ufd1l acts causally upstream of or within cellular response to xenobiotic stimulus [PMID 18618001]